EC 4.2.99.18: DNA-(apurinic or apyrimidinic site) lyase (BRENDA) (part 14 of 21)
Reaction: the C-O-P bond 3' to the apurinic or apyrimidinic site in DNA is broken by a beta-elimination reaction, leaving a 3'-terminal unsaturated sugar and a product with a terminal 5'-phosphate

Function (continued):
- physiological function (mice deficient for the base excision repair enzyme, apurinic/apyrimidinic endonuclease APE2 protein develop relatively normally, but they display defects in lymphopoiesis. Mice nullizygous for APE2 show an inhibition of the pro-B to pre-B cell transition. APE2 is not required for V(D)J recombination and the turnover rate of APE2-deficient progenitor B cells is nearly normal. The production rate of pro- and pre-B cells is reduced due to a p53-dependent DNA damage response. Progenitors from APE2-deficient mice differentiate normally in response to IL-7 in in vitro stromal cell cocultures, but pro-B cells show defective expansion. APE2-deficient mice show a delay in recovery of B lymphocyte progenitors following bone marrow depletion by 5-fluorouracil, with the pro-B and pre-B cell pools still markedly decreased 2 weeks after a single treatment); Mus musculus [Guikema 2011]
- physiological function (most of the biological importance of APE1 in the DNA repair pathways is associated with the high affinity for the abasic nucleotide and nicking of DNA hydrolytically 5' to the AP-site. APE1 has the ability to incise the DNA sugar-phosphate backbone 5' to structurally unrelated lesions such as alpha-anomeric 2'-deoxynucleosides, various red/ox-modified pyrimidines and etheno-adducts); Homo sapiens [Kuznetsova 2018b]
- physiological function (nuclear factor -kappaB is activated by cytoplasmic, but not nuclear, Ape1 to cause Cox-2 expression. Ape1 can enhance lung tumor malignancy through nuckear factor-kappaB activation); Homo sapiens [Wu 2010]
- physiological function (over-expression of APN in Toxoplasma gondii confers protection from DNA damage, and viable knockouts of APN are not obtainable. An inducible APN knockdown mutant demonstrates that APN is critical for Toxoplasma to recover from DNA damage); Toxoplasma gondii [Onyango 2011]
- physiological function (overexpression of APE/Ref-1 using adenovirus and restoration of APE small peptides significantly reduces kainic acid-induced hippocampal cell death. Both silencing of APE/Ref-1 by siRNA and inhibition of endonuclease by an antibody significantly increase caspase-3 activity and apoptotic cell death triggered from the early time after exposure to kainic acid. Findings suggest that cell death is initiated by reducing APE/Ref-1 protein and inhibiting its repair function in spite of enough protein amounts); Mus musculus [Cho 2010]
- physiological function (overexpression of Nfo about 50fold in spores increases the wet heat resistance of exoA nfo Bacillus subtilis spores that lack most alpha/beta-type small, acid-soluble spore proteins, but has no effect on these spores' UV-C resistance. Nfo overexpression also increases these spores' dry heat resistance, and to levels slightly greater than that of wild type spores); Bacillus subtilis [Barraza-Salas 2010]
- physiological function (overexpression of isoform AP1 increases epimastigotes viability when they are exposed to acute ROS/RNS attack. This protective effect is more evident when parasites are submitted to persistent reactive oxygen species/reactive nitrogen species exposition); Trypanosoma cruzi [Sepulveda 2014]
- physiological function (spores lacking both AP endonucleases Nfo and ExoA and major alpha/beta-type small acid-soluble spore proteins are significantly more sensitive to 254-nm UVC, environmental UV >280 nm, X-ray exposure, and high-energy charged particle bombardment and have elevated mutation frequencies compared to those of wild-type spores and spores lacking only one or both AP endonucleases or major alpha/beta-type small acid-soluble spore proteins); Bacillus subtilis [Moeller 2011]
- physiological function (the 6-methyl adenine demethylase activity is very low. The demethylase activity is less than half that of the apurinic/apyrimidinic lyase activity when ALKBH1 samples are assayed using identical buffer conditions. The two enzymatic activities are located in distinct but partially overlapping active sites for the two reactions); Homo sapiens [Mueller 2017]
- physiological function (the apurinic/apyrimidinic (AP) endonuclease Apn1 from Saccharomyces cerevisiae is a key enzyme involved in the base excision repair (BER) at the cleavage stage of abasic sites (AP sites) in DNA); Saccharomyces cerevisiae [Dyakonova 2015]
- physiological function (the base excision repair (BER) pathway consists of sequential action of DNA glycosylase and apurinic/apyrimidinic (AP) endonuclease necessary to remove a damaged base and generate a single-strand break in duplex DNA. Human multifunctional AP endonuclease 1 (APE1) plays essential roles in BER by acting downstream of DNA glycosylases to incise a DNA duplex at AP sites and remove 3'-blocking sugar moieties at DNA strand breaks. Human apurinic/apyrimidinic (AP) endonuclease, APE1, stimulates DNA glycosylases, e.g. human 8-oxoguanine-DNA glycosylase (OGG1), by increasing their turnover rate on duplex DNA substrates, overview. The redox domain of APE1 is necessary for the active mode of stimulation of DNA glycosylases (e.g. of uracil-DNA glycosylase activity of MBD4). Consequently, APE1 shows DNA length dependence with preferential repair of short DNA duplexes. APE1-catalyzed oligomerization along DNA induces helix distortions, which in turn enable conformational selection and stimulation of DNA glycosylases); Homo sapiens [Kladova 2018]
- physiological function (the enzyme is part of the base excision repair (BER) pathway. It protects from oxidative damage by removing the major product of DNA oxidation, 8-oxoguanine, from single- and double-stranded DNA substrates. Bifunctional enzyme that catalyzes the excision of 8-oxoguanine by cleaving the N-glycosylic bond between the base and the deoxyribose moiety (glycosylase activity) and subsequently cleave the DNA backbone (lyase activity, EC 4.2.99.18)); Pyrobaculum aerophilum [Sartori 2004]
- physiological function apurinic/apyrimidinic endonuclease 1 is a multifunctional protein playing crucial roles in DNA base excision repair and redox regulation of gene expression, activities that are functionally and structurally independent of each other. The APE1 redox activity stimulates numerous transcriptional factors, including activator protein-1 (AP-1), nuclear factor-kappaB (NF-happaB), and HIF-1. These factors are involved in mediating VEGF gene expression; HIF-1 and NF-kappaB, in particular, increased VEGF expression in response to hypoxia. Apurinic/apyrimidinic endonuclease 1 (APE1) is a dually functional protein possessing both base excision repair and redox activities, it is involved in tumor angiogenesis. APE1, TGFbeta, and microvessel density (MVD) have a pairwise correlation in osteosarcoma tissue samples, whereas TGFbeta, tumor size, and MVD are inversely related to the prognosis of the cohort. High expression of APE1, TGFbeta, and microvessel density (MVD) correlate with poor prognosis of osteosarcoma patients. APE1 may indirectly regulate angiogenesis through a TGFbeta-dependent pathway; Homo sapiens [Jiang 2015]

Expression:
- the associated 3'-5' exonuclease activity but not the AP endonuclease activity of APE is stimulated by proliferating cell nuclear antigen; Pyrococcus furiosus [Kiyonari 2009]
- down-regulated (the level of ZAP1 is reduced by 74-90% by microinjection of 0.5 mM morpholino oligonucleotides directed against the translation start site at the 2-4 cell stage); Danio rerio [Fortier 2009]
- up-regulated (APE1 expression is up-regulated in psoriatic epidermis); Homo sapiens [Lee 2009]
- up-regulated (Helicobacter pylori infection induces apoptosis and increases APE-1 expression in human gastric epithelial cells); Homo sapiens [Chattopadhyay 2010]
- up-regulated (level of expression of the gene encoding APE1 increases under oxidative stress); Homo sapiens [Dyrkheeva 2016]
- up-regulated (pituitary adenylate cyclase-activating polypeptide induces expression of APE1 in hippocampal neurons, induction of APE1 expression requires PKA and p38-dependent phosphorylation of cAMP response-element binding and activating transcription factor 2, which leads to transactivation of the APE1 promoter); Rattus norvegicus [Stetler 2010]

Localisation:
- APE/Ref-1 is equally distributed between the nucleus and the cytoplasm, whereas at 24 hours, the CD40-induced-B cell activation relocalized APE/Ref-1 in the nucleus; Mus musculus [Merluzzi 2008]
- depending on the type of cells, APE1 is localized primarily in the nucleus, cytoplasm, or mitochondria; Homo sapiens, Mus musculus [Dyrkheeva 2016]
- different cell compartments contain different enzyme species; Rattus norvegicus [Thibodeau 1980b]
- expression and subcellular localization are altered in several metabolic and proliferative disorders such as in tumors and aging; Homo sapiens [Tell 2008]
- high-mobility group box 1 stimulation induces the nuclear translocation of APE1 protein, and siRNA transfection and adenoviral transduction results in differential expression and localization patterns in activated macrophages; Homo sapiens [Yuk 2008]
- localization of Ntg1 is dynamically regulated in response to nuclear and mitochondrial oxidative stress; Saccharomyces cerevisiae [Agger 2008]
- chromatin; Rattus norvegicus [Thibodeau 1980a, Ivanov 1988, Verly 1981, Brictreux-Gregoire 1983, Kim 1993]
- chromatin (APE1 is located in the area of an AP site on the strand containing the AP site relative to the DNA helix, bending the helix in the process. APE1 is fixed on the DNA through two enzyme sites. One of them containing the Met270 and Met271 residues interacts with the minor groove, and another containing Arg177,with the major DNA groove. The Arg177 residue forms a hydrogen bond with the 3'-phosphate of the AP site. APE1 stabilizes the out-of-helix position of the AP site and is efficiently anchored on the DNA. Interaction of Arg177 with DNA slows dissociation of APE1 from the product of the endonuclease reaction); Homo sapiens [Dyrkheeva 2016]
- chromatin (AcAPE1 is exclusively associated with chromatin throughout the cell cycle and remains bound to the condensed chromosomes. Immunohistochemic detection, the AcAPE1 Ab is highly specific for recognizing APE1 species acetylated at the N-terminal Lys6 residue and does not cross-react with a 50fold excess of unmodified APE1. Colocalization of AcAPE1 with histone H3 or active enhancer-specific histone marker acetylated H3K27 (H3K27Ac). Positive charges of acetylable Lys residues but not their acetylation are essential for the chromatin binding of APE1); Homo sapiens [Roychoudhury 2017]
- cytoplasm; Rattus norvegicus, Mus musculus, Homo sapiens, African swine fever virus [Thibodeau 1980b, Tomkinson 1988, Ikeda 1998, Raffoul 2007, Redrejo-Rodriguez 2006, Lam 2006, Park 2008, Merluzzi 2008, Bhakat 2009, Wu 2010, Dyrkheeva 2016]
- cytoplasm (cytoplasmic localization of APE1in fibroblasts, spermatocytes, thyrocytes, lymphocytes, hepatocytes, and hippocampal cells is associated with high metabolic or proliferative rates and may be related to a cell cycle-dependent expression); Homo sapiens [Tell 2008]
- cytoplasm (translocation of the cytoplasmic enzyme into the nucleus occurs during DNA damage); Homo sapiens [Yoshida 2003]
- cytoplasm (weak and diffuse cytosolic distribution under basal conditions); Homo sapiens [Yuk 2008]
- cytosol; Mus musculus [Mitra 2007]
- membrane; Rattus norvegicus [Thibodeau 1980b]
- mitochondrial membrane; Saccharomyces cerevisiae [Foury 1982]
- mitochondrion; Rattus norvegicus, Mus musculus, Saccharomyces cerevisiae, Homo sapiens, Bos taurus [Thibodeau 1980b, Tomkinson 1988, Ho 2007, Lam 2006, Chattopadhyay 2006, Agger 2008, Dyrkheeva 2016]
- mitochondrion (APE1 protein is also localized within mitochondria in different cell types, mitochondrial localization of APE1 is associated to a potential role in DNA repair of oxidized bases in the mitochondrial genome); Homo sapiens [Tell 2008]
- mitochondrion (mtAPE, N-terminal truncation product of APE1); Mus musculus [Mitra 2007]
- mitochondrion (the enzyme preferentially resides in the nucleus with conditional distribution in the mitochondria); Homo sapiens [Li 2010]
- nucleus; Rattus norvegicus, Homo sapiens, Mus musculus, Saccharomyces cerevisiae, African swine fever virus, Toxoplasma gondii [Thibodeau 1980a, Ivanov 1988, Verly 1981, Brictreux-Gregoire 1983, Demple 1991, Ikeda 1998, Yoshida 2003, Dyrkheeva 2006, Raffoul 2007, Mitra 2007, Ho 2007, Redrejo-Rodriguez 2006, Lam 2006, Jeon 2008, Yang 2008, Park 2008, Futagami 2008, Lipton 2008, Agger 2008, Zhao 2008, Merluzzi 2008, Lee 2009, Wu 2010, Onyango 2011, Dyrkheeva 2016]
- nucleus (APE1 subcellular distribution, in different mammalian cell types, is mainly nuclear and is critical in controlling cellular proliferative rate); Homo sapiens [Tell 2008]
- nucleus (When THP-1 cells are incubated with high-mobility group box 1 for 12 h, cytoplasmic APE1 proteins are substantially translocated into nucleus. APE1 proteins are significantly translocated from cytoplasmic to nuclear fractions in THP-1 cells at 24 h after high-mobility group box 1 stimulation. Overexpression of APE1 in human primary monocytes with adenoviral transduction leads to abundant protein expression in the cytoplasmic and nuclear fractions.); Homo sapiens [Yuk 2008]
- nucleus (also in nuclear sap and nuclear membranes); Rattus norvegicus [Thibodeau 1980b]
- nucleus (decrease on APE/Ref-1 levels and an increase in oxidative DNA damage scores in the nucleus of neurons after acute and chronic injury in the caudal section); Rattus norvegicus [Dagci 2008]
- nucleus (mostly in chromatin non-histones); Rattus norvegicus, Phaseolus coccineus [Thibodeau 1980b, Thibodeau 1977]
- nucleus (of epimastigote, constitutively expressed); Trypanosoma cruzi [Sepulveda 2014]
- nucleus (sumoylated Ntg1 accumulates in the nucleus following oxidative stress); Saccharomyces cerevisiae [Agger 2008]
- nucleus (the enzyme preferentially resides in the nucleus); Homo sapiens [Li 2010]
- nucleus (the first 7 residues and residues 8-13 can independently promote nuclear import); Homo sapiens [Jackson 2005]
- polysome; Rattus norvegicus [Barnes 2009]
- soluble; Rattus norvegicus [Thibodeau 1980b]

Source tissue:
- APE1 is synthesized in human cells in large quantities; Homo sapiens [Dyrkheeva 2016]
- Vero cell; African swine fever virus [Redrejo-Rodriguez 2006]
- XthA is expressed constitutively; Mycobacterium tuberculosis [Khanam 2015]
- ganglioneuroma cell, dorsal root ganglions are collected from the spinal column, incubated with collagenase and mechanically dissociated; Rattus norvegicus [Jiang 2008]
- the transcript for APE2 is overall expressed; Homo sapiens [Laev 2017]
- A-549 cell; Homo sapiens [Wu 2010, Roychoudhury 2017]
- adult; Danio rerio [Fortier 2009]
- AGS cell; Homo sapiens [Chattopadhyay 2010]
- AGS cell (gastric adenocarcinoma cell-line); Homo sapiens [Futagami 2008]
- amastigote (enzyme is present and active in the two replicative parasite forms, epimastigotes and amastigotes, as well as in the nonreplicative, infective trypomastigotes); Trypanosoma cruzi [Sepulveda 2014]
- B-lymphocyte cell line (primary cell line, murine B-cells are isolated from spleen by a negative depletion); Mus musculus [Merluzzi 2008]
- brain; Mus musculus [Sarker 1998]
- Calu-1 cell; Homo sapiens [Wu 2010]
- cell culture; Daucus carota, Saccharomyces cerevisiae, Homo sapiens [Talpaert-Borle 1982, Agger 2008, Dyrkheeva 2016, Ilina 2018]
- central nervous system (APE1 is highly expressed in selected regions of the central nervous system); Homo sapiens [Tell 2008]
- cerebellar cortex (increased nuclear expression of APE1 in neuronal and glial cells in both familial and sporadic Alzheimer); Homo sapiens [Tell 2008]
- CH-27 cell; Homo sapiens [Wu 2010]
- CL-3 cell; Homo sapiens [Wu 2010]
- commercial preparation (human recombinant APE1); Homo sapiens [Guerreiro 2016]
- commercial preparation (purified recombinant APE1 protein); Homo sapiens [Zhao 2008]
- commercial preparation (recombinant, polyhistidine-tagged APE1); Homo sapiens [Kotera 2015]
- culture condition:CD4+ cell; Homo sapiens [Yang 2007]
- egg; Danio rerio [Fortier 2009]
- embryo; Phaseolus coccineus, Mus musculus, Danio rerio [Thibodeau 1977, Izumi 2005, Fortier 2009]
- embryonic neural stem cell (NRP and GRP-neuronal and glial restricted precursors are isolated from embryonic day 13.5 rats and transplantated into rats.); Rattus norvegicus [Dagci 2008]
- endothelial cell line (human umbilical vein endothelial cells are infected with adenovirus encoding APE/Ref-1); Homo sapiens [Park 2008]
- epimastigote (enzyme is present and active in the two replicative parasite forms, epimastigotes and amastigotes, as well as in the nonreplicative, infective trypomastigotes); Trypanosoma cruzi [Sepulveda 2014]
- epithelial cell (APE-1 expression is mainly localized in epithelial cells within gastric adenoma); Homo sapiens [Futagami 2008]
- fibroblast; Homo sapiens, Mus musculus [Warner 1981, Mitra 2007]
- fibroblast (GM00637); Homo sapiens [Chang 2005]
- fibroblast (SV40-transformed human skin fibroblasts, CS1AN.S3.G2); Homo sapiens [Wong 2007]
- fibroblast (embryonic); Mus musculus [Cistulli 2004]
- gastric epithelial cell; Homo sapiens [Chattopadhyay 2010]
- gastric epithelium (human gastric epithelial cell line AGS); Homo sapiens [OHara 2006]
- gastroesophageal cancer cell; Homo sapiens [Al-Attar 2010]
- glioblastoma cell; Homo sapiens [Bapat 2010, Kotera 2015]
- GM00637 cell (fibroblasts); Homo sapiens [Kim 2009]
- HaCaT cell; Homo sapiens [Lee 2009]
- HCT-116 cell; Homo sapiens [Zaky 2008]
- heart; Mus musculus [Sarker 1998]
- HEK-293T cell; Homo sapiens [Yang 2007, Simeonov 2009, Roychoudhury 2017]
- HeLa cell; Homo sapiens [Demple 1991, Cheng 1992, Kanno 2007, Li 2010, Roberts 2010, Barnes 2009, Simeonov 2009, Dyrkheeva 2016, Ilina 2018]
- hepatocyte (from 2- to 3-month-old male C57/B6 mice isolated by collagenase perfusion); Mus musculus [Tomasi 2009]

References:
[Thibodeau 1980a] Thibodeau, L.; Bricteux, S.; Verly, W.G. Purification and properties of the major apurinic/apyrimidinic endodeoxyribonuclease of rat-liver chromatin (1980), Eur. J. Biochem., 110, 379-385.
[Thibodeau 1980b] Thibodeau, L.; Verly, W.G. Cellular localization of the apurinic/apyrimidinic endodeoxyribonucleases in rat liver (1980), Eur. J. Biochem., 107, 555-563.
[Ivanov 1988] Ivanov, V.A.; Tretyak, T.M.; Afonin, Y.N. Excision of apurinic and/or apyrimidinic sites from DNA by nucleolytical enzymes from rat brain (1988), Eur. J. Biochem., 172, 155-159.
[Verly 1981] Verly, W.G.; Colson, P.; Zocchi, G.; Goffin, C.; Liuzzi, M.; Buchsenschmidt, G.; Muller, M. Localization of the phosphoester bond hydrolyzed by the major apurinic/apyrmidinic endodeoxyribonuclease from rat-liver chromatin (1981), Eur. J. Biochem., 118, 195-201.
[Brictreux-Gregoire 1983] Brictreux-Gregoire, S.; Habraken, Y.; Verly, W.G. The apurinic/apyrimidinic endodeoxyribonuclease of rat-liver chromatin (1983), Eur. J. Biochem., 129, 509-517.
[Foury 1982] Foury, F. Endonucleases in yeast mitochondria: apurinic and manganese-stimulated deoxyribonuclease activities in the inner mitochondrial membrane of Saccharomyces cerevisiae. (1982), Eur. J. Biochem., 124, 253-259.
[Talpaert-Borle 1982] Talpaert-Borle, M.; Liuzzi, M. Base-excision repair in carrot cells. Partial purification and characterization of uracil-DNA glycosylase and apurinic/apyrimidinic endodeoxyribonuclease (1982), Eur. J. Biochem., 124, 435-440.
[Thibodeau 1977] Thibodeau, L.; Verly, W.G. Purification and properties of a plant endonuclease specific for apurinic sites (1977), J. Biol. Chem., 252, 3304-3309.
[Tomkinson 1988] Tomkinson, A.E.; Bonk, R.T.; Linn, S. Mitochondrial endonuclease activities specific for apurinic/apyrimidinic sites in DNA from mouse cells (1988), J. Biol. Chem., 263, 12532-12537.
[Demple 1991] Demple, B.; Herman, T.; Chen, D.S. Cloning and expression of APE, the cDNA encoding the major human apurinic exonuclease: definition of a family of DNA repair enzymes (1991), Proc. Natl. Acad. Sci. USA, 88, 11450-11454.
[Cheng 1992] Cheng, X.; Bunville, J.; Patterson, T.A. Nucleotide sequence of cDNA for a apurinic/apyrimidinic endonuclease from HeLa cells (1992), Nucleic Acids Res., 20, 370.
[Warner 1981] Warner, H.R.; Persson, M.L.; Bensen, R.J.; Mosbaugh, D.W.; Linn, S. Selective inhibition by harmane of apurinic/apyrimidinic endonuclease activity of phage T4-induced UV endonuclease (1981), Nucleic Acids Res., 9, 6083-6092.
[Kim 1993] Kim, Y.S.; Oh, S.H. Purification and some properties of apurinic/apyrimidinic DNA endonucleases in rat liver (1993), Int. J. Biochem., 25, 1925-1933.
[Ikeda 1998] Ikeda, S.; Biswas, T.; Roy, R.; Izumi, T.; Boldogh, I.; Kurosky, A.; Sarker, A.H.; Seki, S.; Mitra, S. Purification and characterization of human NTH1, a homolog of Escherichia coli endonuclease III. Direct identification of Lys-212 as the active nucleophilic residue (1998), J. Biol. Chem., 273, 21585-21593.
[Sarker 1998] Sarker, A.H.; Ikeda, S.; Nakano, H.; Terato, H.; Ide, H.; Imai, K.; Akiyama, K.; Tsutsui, K.; Bo, Z.; Kubo, K.; Yamamoto, K.; Yasui, A.; Yoshida, M.C.; Seki, S. Cloning and characterization of a mouse homologue (mNthl1) of Escherichia coli endonuclease III (1998), J. Mol. Biol., 282, 761-774.
[Yoshida 2003] Yoshida, A.; Ueda, T. Human AP endonuclease possesses a significant activity as major 3'-5' exonuclease in human leukemia cells (2003), Biochem. Biophys. Res. Commun., 310, 522-528.
[Cistulli 2004] Cistulli, C.; Lavrik, O.I.; Prasad, R.; Hou, E.; Wilson, S.H. AP endonuclease and poly(ADP-ribose) polymerase-1 interact with the same base excision repair intermediate (2004), DNA Repair, 3, 581-591.
[Jackson 2005] Jackson, E.B.; Theriot, C.A.; Chattopadhyay, R.; Mitra, S.; Izumi, T. Analysis of nuclear transport signals in the human apurinic/apyrimidinic endonuclease (APE1/Ref1) (2005), Nucleic Acids Res., 33, 3303-3312.
[Chang 2005] Chang, I.Y.; Kim, S.H.; Cho, H.J.; Lee do, Y.; Kim, M.H.; Chung, M.H.; You, H.J. Human AP endonuclease suppresses DNA mismatch repair activity leading to microsatellite instability (2005), Nucleic Acids Res., 33, 5073-5081.
[Izumi 2005] Izumi, T.; Brown, D.B.; Naidu, C.V.; Bhakat, K.K.; Macinnes, M.A.; Saito, H.; Chen, D.J.; Mitra, S. Two essential but distinct functions of the mammalian abasic endonuclease (2005), Proc. Natl. Acad. Sci. USA, 102, 5739-5743.
[Dyrkheeva 2006] Dyrkheeva, N.S.; Lomzov, A.A.; Pyshnyi, D.V.; Khodyreva, S.N.; Lavrik, O.I. Efficiency of exonucleolytic action of apurinic/apyrimidinic endonuclease 1 towards matched and mismatched dNMP at the 3 terminus of different oligomeric DNA structures correlates with thermal stability of DNA duplexes (2006), Biochim. Biophys. Acta, 1764, 699-706.
[Raffoul 2007] Raffoul, J.J.; Banerjee, S.; Singh-Gupta, V.; Knoll, Z.E.; Fite, A.; Zhang, H.; Abrams, J.; Sarkar, F.H.; Hillman, G.G. Down-regulation of apurinic/apyrimidinic endonuclease 1/redox factor-1 expression by soy isoflavones enhances prostate cancer radiotherapy in vitro and in vivo (2007), Cancer Res., 67, 2141-2149.
[Mitra 2007] Mitra, S.; Izumi, T.; Boldogh, I.; Bhakat, K.K.; Chattopadhyay, R.; Szczesny, B. Intracellular trafficking and regulation of mammalian AP-endonuclease 1 (APE1), an essential DNA repair protein (2007), DNA Repair, 6, 461-469.
[Kanno 2007] Kanno, S.; Kuzuoka, H.; Sasao, S.; Hong, Z.; Lan, L.; Nakajima, S.; Yasui, A. A novel human AP endonuclease with conserved zinc-finger-like motifs involved in DNA strand break responses (2007), EMBO J., 26, 2094-2103.
[Yang 2007] Yang, B.; Chen, K.; Zhang, C.; Huang, S.; Zhang, H. Virion-associated uracil DNA glycosylase-2 and apurinic/apyrimidinic endonuclease are involved in the degradation of APOBEC3G-edited nascent HIV-1 DNA (2007), J. Biol. Chem., 282, 11667-11675.
[OHara 2006] OHara, A.M.; Bhattacharyya, A.; Mifflin, R.C.; Smith, M.F.; Ryan, K.A.; Scott, K.G.; Naganuma, M.; Casola, A.; Izumi, T.; Mitra, S.; Ernst, P.B.; Crowe, S.E. Interleukin-8 induction by Helicobacter pylori in gastric epithelial cells is dependent on apurinic/apyrimidinic endonuclease-1/redox factor-1 (2006), J. Immunol., 177, 7990-7999.
[Ho 2007] Ho, R.; Rachek, L.I.; Xu, Y.; Kelley, M.R.; LeDoux, S.P.; Wilson, G.L. Yeast apurinic/apyrimidinic endonuclease Apn1 protects mammalian neuronal cell line from oxidative stress (2007), J. Neurochem., 102, 13-24.
[Redrejo-Rodriguez 2006] Redrejo-Rodriguez, M.; Garcia-Escudero, R.; Yanez-Munoz, R.J.; Salas, M.L.; Salas, J. African swine fever virus protein pE296R is a DNA repair apurinic/apyrimidinic endonuclease required for virus growth in swine macrophages (2006), J. Virol., 80, 4847-4857.
[Lam 2006] Lam, W.; Park, S.Y.; Leung, C.H.; Cheng, Y.C. Apurinic/apyrimidinic endonuclease-1 protein level is associated with the cytotoxicity of L-configuration deoxycytidine analogs (troxacitabine and beta-L-2,3-dideoxy-2,3-didehydro-5-fluorocytidine) but not D-configuration deoxycytidine analogs (2006), Mol. Pharmacol., 69, 1607-1614.
[Chattopadhyay 2006] Chattopadhyay, R.; Wiederhold, L.; Szczesny, B.; Boldogh, I.; Hazra, T.K.; Izumi, T.; Mitra, S. Identification and characterization of mitochondrial abasic (AP)-endonuclease in mammalian cells (2006), Nucleic Acids Res., 34, 2067-2076.
[Wong 2007] Wong, H.K.; Muftuoglu, M.; Beck, G.; Imam, S.Z.; Bohr, V.A.; Wilson, D.M. Cockayne syndrome B protein stimulates apurinic endonuclease 1 activity and protects against agents that introduce base excision repair intermediates (2007), Nucleic Acids Res., 35, 4103-4113.
[Zaky 2008] Zaky, A.; Busso, C.; Izumi, T.; Chattopadhyay, R.; Bassiouny, A.; Mitra, S.; Bhakat, K.K. Regulation of the human AP-endonuclease (APE1/Ref-1) expression by the tumor suppressor p53 in response to DNA damage (2008), Nucleic Acids Res., 36, 1555-1566.
[Jeon 2008] Jeon, B.H.; Irani, K. APE1/Ref-1: Versatility in Progress (2008), Antioxid. Redox Signal., 11, 571-573.
[Yuk 2008] Yuk, J.M.; Yang, C.S.; Shin, D.M.; Kim, K.K.; Lee, S.K.; Song, Y.J.; Lee, H.M.; Cho, C.H.; Jeon, B.H.; Jo, E.K. A Dual Regulatory Role of Apurinic/apyrimidinic Endonuclease 1/Redox Factor-1 in HMGB1-induced Inflammatory Responses (2008), Antioxid. Redox Signal., 11, 575-587.
[Tell 2008] Tell, G.; Quadrifoglio, F.; Tiribelli, C.; Kelley, M.R. The Many Functions of APE1/Ref-1: Not Only a DNA Repair Enzyme (2008), Antioxid. Redox Signal., 11, 601-619.
[Yang 2008] Yang, S.; Meyskens, F.L. Apurinic/apyrimidinic endonuclease /redox effector factor-1 (APE/Ref-1) a unique target for the prevention and treatment of human melanoma (2008), Antioxid. Redox Signal., 11, 639-650.
[Park 2008] Park, W.S.; Ko, E.A.; Jung, I.D.; Son, Y.K.; Kim, H.K.; Kim, N.; Park, S.Y.; Hong, K.W.; Park, Y.M.; Choi, T.H.; Han, J. APE1/Ref-1 promotes the effect of angiotensin II on Ca2+-activated K+ channel in human endothelial cells via suppression of NADPH oxidase (2008), Arch. Pharm. Res., 31, 1291-1301.
[Jiang 2008] Jiang, Y.; Guo, C.; Vasko, M.R.; Kelley, M.R. Implications of apurinic/apyrimidinic endonuclease in reactive oxygen signaling response after cisplatin treatment of dorsal root ganglion neurons (2008), Cancer Res., 68, 6425-6434.
[Tomasi 2009] Tomasi, M.L.; Iglesias-Ara, A.; Yang, H.; Ramani, K.; Feo, F.; Pascale, M.R.; Luz Martinez-Chantar, M.; Mato, J.M.; Lu, S.C. S-adenosylmethionine regulates apurinic/apyrimidinic endonuclease 1 stability: implication in hepatocarcinogenesis (2009), Gastroenterology, 136, 1025-1036.
[Futagami 2008] Futagami, S.; Hiratsuka, T.; Shindo, T.; Horie, A.; Hamamoto, T.; Suzuki, K.; Kusunoki, M.; Miyake, K.; Gudis, K.; Crowe, S.E.; Tsukui, T.; Sakamoto, C. Expression of apurinic/apyrimidinic endonuclease-1 (APE-1) in H. pylori-associated gastritis, gastric adenoma, and gastric cancer (2008), Helicobacter, 13, 209-218.
[Lipton 2008] Lipton, A.S.; Heck, R.W.; Primak, S.; McNeill, D.R.; Wilson, D.M.; Ellis, P.D. Characterization of Mg2+ binding to the DNA repair protein apurinic/apyrimidic endonuclease 1 via solid-state 25Mg NMR spectroscopy (2008), J. Am. Chem. Soc., 130, 9332-9341.
[Agger 2008] Agger, S.A.; Lopez-Gallego, F.; Hoye, T.R.; Schmidt-Dannert, C. Identification of sesquiterpene synthases from Nostoc punctiforme PCC 73102 and Nostoc sp. strain PCC 7120 (2008), J. Bacteriol., 190, 6084-6096.
[Zhao 2008] Zhao, J.; Gao, F.; Zhang, Y.; Wei, K.; Liu, Y.; Deng, X. Bcl2 inhibits abasic site repair by down-regulating APE1 endonuclease activity (2008), J. Biol. Chem., 283, 9925-9932.
[Kim 2009] Kim, M.H.; Kim, H.B.; Acharya, S.; Sohn, H.M.; Jun, J.Y.; Chang, I.Y.; You, H.J. Ape1/Ref-1 induces GDNF responsiveness by upregulating GFRalpha1 expression (2009), Mol. Cell. Biol., 29, 2264-2277.
[Merluzzi 2008] Merluzzi, S.; Gri, G.; Gattei, V.; Pagano, M.; Pucillo, C. APE/Ref-1 makes fine-tuning of CD40-induced B cell proliferation (2008), Mol. Immunol., 45, 3731-3739.
[Dagci 2008] Dagci, T.; Armagan, G.; Konyalioglu, S.; Yalcin, A. Alterations in the expression of the apurinic/apyrimidinic endonuclease-1/redox factor-1 (APE/Ref-1) and DNA damage in the caudal region of acute and chronic spinal cord injured rats treated by embryonic neural stem cells (2008), Physiol. Res., 58, 427-434.
[Bhakat 2009] Bhakat, K.; Mantha, A.; Mitra, S. Transcriptional regulatory functions of mammalian AP-endonuclease (APE1/Ref-1), an essential multifunctional protein (2009), Antioxid. Redox Signal., 11, 621-637.
[Fortier 2009] Fortier, S.; Yang, X.; Wang, Y.; Bennett, R.A.; Strauss, P.R. Base excision repair in early zebrafish development: evidence for DNA polymerase switching and standby AP endonuclease activity (2009), Biochemistry, 48, 5396-5404.
[Al-Attar 2010] Al-Attar, A.; Gossage, L.; Fareed, K.R.; Shehata, M.; Mohammed, M.; Zaitoun, A.M.; Soomro, I.; Lobo, D.N.; Abbotts, R.; Chan, S.; Madhusudan, S. Human apurinic/apyrimidinic endonuclease (APE1) is a prognostic factor in ovarian, gastro-oesophageal and pancreatico-biliary cancers (2010), Br. J. Cancer, 102, 704-709.
[Chattopadhyay 2010] Chattopadhyay, R.; Bhattacharyya, A.; Crowe, S.E. Dual regulation by apurinic/apyrimidinic endonuclease-1 inhibits gastric epithelial cell apoptosis during Helicobacter pylori infection (2010), Cancer Res., 70, 2799-2808.
[Barraza-Salas 2010] Barraza-Salas, M.; Ibarra-Rodriguez, J.R.; Mellado, S.J.; Salas-Pacheco, J.M.; Setlow, P.; Pedraza-Reyes, M. Effects of forespore-specific overexpression of apurinic/apyrimidinic endonuclease Nfo on the DNA-damage resistance properties of Bacillus subtilis spores (2010), FEMS Microbiol. Lett., 302, 159-165.
[Li 2010] Li, M.; Zhong, Z.; Zhu, J.; Xiang, D.; Dai, N.; Cao, X.; Qing, Y.; Yang, Z.; Xie, J.; Li, Z.; Baugh, L.; Wang, G.; Wang, D. Identification and characterization of mitochondrial targeting sequence of human apurinic/apyrimidinic endonuclease 1 (2010), J. Biol. Chem., 285, 14871-14881.
[Lee 2009] Lee, H.M.; Yuk, J.M.; Shin, D.M.; Yang, C.S.; Kim, K.K.; Choi, D.K.; Liang, Z.L.; Kim, J.M.; Jeon, B.H.; Kim, C.D.; Lee, J.H.; Jo, E.K. Apurinic/apyrimidinic endonuclease 1 is a key modulator of keratinocyte inflammatory responses (2009), J. Immunol., 183, 6839-6848.
[Bapat 2010] Bapat, A.; Glass, L.S.; Luo, M.; Fishel, M.L.; Long, E.C.; Georgiadis, M.M.; Kelley, M.R. Novel small molecule inhibitor of Ape1 endonuclease blocks proliferation and reduces viability of glioblastoma cells (2010), J. Pharmacol. Exp. Ther., 334, 988-998.
[Roberts 2010] Roberts, S.A.; Strande, N.; Burkhalter, M.D.; Strom, C.; Havener, J.M.; Hasty, P.; Ramsden, D.A. Ku is a 5-dRP/AP lyase that excises nucleotide damage near broken ends (2010), Nature, 464, 1214-1217.
[Barnes 2009] Barnes, T.; Kim, W.C.; Mantha, A.K.; Kim, S.E.; Izumi, T.; Mitra, S.; Lee, C.H. Identification of apurinic/apyrimidinic endonuclease 1 (APE1) as the endoribonuclease that cleaves c-myc mRNA (2009), Nucleic Acids Res., 37, 3946-3958.
[Kiyonari 2009] Kiyonari, S.; Tahara, S.; Shirai, T.; Iwai, S.; Ishino, S.; Ishino, Y. Biochemical properties and base excision repair complex formation of apurinic/apyrimidinic endonuclease from Pyrococcus furiosus (2009), Nucleic Acids Res., 37, 6439-6453.
[Wu 2010] Wu, H.H.; Cheng, Y.W.; Chang, J.T.; Wu, T.C.; Liu, W.S.; Chen, C.Y.; Lee, H. Subcellular localization of apurinic endonuclease 1 promotes lung tumor aggressiveness via NF-kappaB activation (2010), Oncogene, 29, 4330-4340.
[Simeonov 2009] Simeonov, A.; Kulkarni, A.; Dorjsuren, D.; Jadhav, A.; Shen, M.; McNeill, D.R.; Austin, C.P.; Wilson, D.M. Identification and characterization of inhibitors of human apurinic/apyrimidinic endonuclease APE1 (2009), PLoS ONE, 4, e5740.
[Stetler 2010] Stetler, R.A.; Gao, Y.; Zukin, R.S.; Vosler, P.S.; Zhang, L.; Zhang, F.; Cao, G.; Bennett, M.V.; Chen, J. Apurinic/apyrimidinic endonuclease APE1 is required for PACAP-induced neuroprotection against global cerebral ischemia (2010), Proc. Natl. Acad. Sci. USA, 107, 3204-3209.
[Onyango 2011] Onyango, D.O.; Naguleswaran, A.; Delaplane, S.; Reed, A.; Kelley, M.R.; Georgiadis, M.M.; Sullivan, W.J. Base excision repair apurinic/apyrimidinic endonucleases in apicomplexan parasite Toxoplasma gondii (2011), DNA Repair, 10, 466-475.
[Moeller 2011] Moeller, R.; Setlow, P.; Pedraza-Reyes, M.; Okayasu, R.; Reitz, G.; Nicholson, W. Role of the Nfo and ExoA apurinic/apyrimidinic endonucleases in radiation resistance and radiation-induced mutagenesis of Bacillus subtilis spores (2011), J. Bacteriol., 193, 2875-2879.
[Guikema 2011] Guikema, J.E.; Gerstein, R.M.; Linehan, E.K.; Cloherty, E.K.; Evan-Browning, E.; Tsuchimoto, D.; Nakabeppu, Y.; Schrader, C.E. Apurinic/apyrimidinic endonuclease 2 is necessary for normal B cell development and recovery of lymphoid progenitors after chemotherapeutic challenge (2011), J. Immunol., 186, 1943-1950.
[Cho 2010] Cho, K.J.; Kim, H.J.; Park, S.C.; Kim, H.W.; Kim, G.W. Decisive role of apurinic/apyrimidinic endonuclease/Ref-1 in initiation of cell death (2010), Mol. Cell. Neurosci., 45, 267-276.
[Sartori 2004] Sartori, A.A.; Lingaraju, G.M.; Hunziker, P.; Winkler, F.K.; Jiricny, J. Pa-AGOG, the founding member of a new family of archaeal 8-oxoguanine DNA-glycosylases (2004), Nucleic Acids Res., 32, 6531-6539.
[Sepulveda 2014] Sepulveda, S.; Valenzuela, L.; Ponce, I.; Sierra, S.; Bahamondes, P.; Ramirez, S.; Rojas, V.; Kemmerling, U.; Galanti, N.; Cabrera, G. Expression, functionality, and localization of apurinic/apyrimidinic endonucleases in replicative and non-replicative forms of Trypanosoma cruzi (2014), J. Cell. Biochem., 115, 397-409.
[Dyrkheeva 2016] Dyrkheeva, N.S.; Lebedeva, N.A.; Lavrik, O.I. AP endonuclease 1 as a key enzyme in repair of apurinic/apyrimidinic sites (2016), Biochemistry (Moscow), 81, 951-967 .
[Dyakonova 2015] Dyakonova, E.S.; Koval, V.V.; Lomzov, A.A.; Ishchenko, A.A.; Fedorova, O.S. The role of His-83 of yeast apurinic/apyrimidinic endonuclease Apn1 in catalytic incision of abasic sites in DNA (2015), Biochim. Biophys. Acta, 1850, 1297-1309 .
[Ilina 2018] Ilina, E.S.; Khodyreva, S.N.; Lavrik, O.I. Unusual interaction of human apurinic/apyrimidinic endonuclease 1 (APE1) with abasic sites via the Schiff-base-dependent mechanism (2018), Biochimie, 150, 88-99 .
[Laev 2017] Laev, S.S.; Salakhutdinov, N.F.; Lavrik, O.I. Inhibitors of nuclease and redox activity of apurinic/apyrimidinic endonuclease 1/redox effector factor 1 (APE1/Ref-1) (2017), Bioorg. Med. Chem., 25, 2531-2544 .
[Jiang 2015] Jiang, X.; Shan, J.; Dai, N.; Zhong, Z.; Qing, Y.; Yang, Y.; Zhang, S.; Li, C.; Sui, J.; Ren, T.; Li, M.; Wang, D. Apurinic/apyrimidinic endonuclease 1 regulates angiogenesis in a transforming growth factor beta-dependent manner in human osteosarcoma (2015), Cancer Sci., 106, 1394-1401 .
[Guerreiro 2016] Guerreiro, P.S.; Estacio, S.G.; Antunes, F.; Fernandes, A.S.; Pinheiro, P.F.; Costa, J.G.; Castro, M.; Miranda, J.P.; Guedes, R.C.; Oliveira, N.G. Structure-based virtual screening toward the discovery of novel inhibitors of the DNA repair activity of the human apurinic/apyrimidinic endonuclease 1 (2016), Chem. Biol. Drug Des., 88, 915-925 .
[Kotera 2015] Kotera, N.; Poyer, F.; Granzhan, A.; Teulade-Fichou, M.P. Efficient inhibition of human AP endonuclease 1 (APE1) via substrate masking by abasic site-binding macrocyclic ligands (2015), Chem. Commun. (Camb.), 51, 15948-15951 .
[Kladova 2018] Kladova, O.A.; Bazlekowa-Karaban, M.; Baconnais, S.; Pietrement, O.; Ishchenko, A.A.; Matkarimov, B.T.; Iakovlev, D.A.; Vasenko, A.; Fedorova, O.S.; Le Cam, E.; Tudek, B.; Kuznetsov, N.A.; Saparbaev, M. The role of the N-terminal domain of human apurinic/apyrimidinic endonuclease 1, APE1, in DNA glycosylase stimulation (2018), DNA Repair, 64, 10-25 .
[Roychoudhury 2017] Roychoudhury, S.; Nath, S.; Song, H.; Hegde, M.L.; Bellot, L.J.; Mantha, A.K.; Sengupta, S.; Ray, S.; Natarajan, A.; Bhakat, K.K. Human apurinic/apyrimidinic endonuclease (APE1) is acetylated at DNA damage sites in chromatin, and acetylation modulates its DNA repair activity (2017), Mol. Cell. Biol., 37, e00401-16 .
[Kuznetsova 2018b] Kuznetsova, A.A.; Matveeva, A.G.; Milov, A.D.; Vorobjev, Y.N.; Dzuba, S.A.; Fedorova, O.S.; Kuznetsov, N.A. Substrate specificity of human apurinic/apyrimidinic endonuclease APE1 in the nucleotide incision repair pathway (2018), Nucleic Acids Res., 46, 11454-11465 .
[Khanam 2015] Khanam, T.; Shukla, A.; Rai, N.; Ramachandran, R. Critical determinants for substrate recognition and catalysis in the M. tuberculosis class II AP-endonuclease/3'-5' exonuclease III (2015), Biochim. Biophys. Acta, 1854, 505-516 .
[Mueller 2017] Mueller, T.A.; Tobar, M.A.; Perian, M.N.; Hausinger, R.P. Biochemical characterization of AP lyase and m(6)A demethylase activities of human AlkB homologue 1 (ALKBH1) (2017), Biochemistry, 56, 1899-1910 .